Organism: Homo sapiens
Source: miRTarBase
Content: experimentally tested microRNA to target interactions; genes are those of the organism named

Weak evidence from HITS-CLIP, PMID 19536157 (8):
- CLDN1 (claudin 1)
- FSTL1 (follistatin like 1)
- INSYN2B (inhibitory synaptic factor family member 2B)
- SH2D1A (SH2 domain containing 1A)
- SLC2A11 (solute carrier family 2 member 11)
- SLC5A12 (solute carrier family 5 member 12)
- SPOUT1 (SPOUT domain containing methyltransferase 1)
- ZNF460 (zinc finger protein 460)

Weak evidence from HITS-CLIP, PMID 23313552 (7):
PAPOLG, SEPHS1, MAPKAPK5, MRPS25, CD164, SEC31A, RIMKLB

Weak evidence from HITS-CLIP, PMID 23824327 (15):
ABCG8 CILP2 CNDP1 GABRB1 GLUL LONRF2 RAD54L2 RBM3 RHOBTB3 SLC35G3 STYK1 TIAL1 TIMM10 ZIC4 ZNF398

Weak evidence from HITS-CLIP, PMID 24906430 (1):
PARP15

Weak evidence from HITS-CLIP, PMID 27418678 (1):
- NSL1 (NSL1 component of MIS12 kinetochore complex)

Weak evidence from PAR-CLIP, PMID 20371350 (2):
RPL7L1, MKI67

Weak evidence from PAR-CLIP, PMID 21572407 (10):
BUB1 CLTA GDE1 OPHN1 RAB32 RAP2C SHISA9 SKI SRSF11 ZNF543

Weak evidence from PAR-CLIP, PMID 22012620 (5):
- IYD (iodotyrosine deiodinase)
- SULT1B1 (sulfotransferase family 1B member 1)
- DBN1 (drebrin 1)
- NRL (neural retina leucine zipper)
- SFT2D2 (SFT2 domain containing 2)

Weak evidence from PAR-CLIP, PMID 22100165 (3):
- NDOR1 (NADPH dependent diflavin oxidoreductase 1)
- OSMR (oncostatin M receptor)
- SOWAHB (sosondowah ankyrin repeat domain family member B)

Weak evidence from PAR-CLIP, PMID 23446348 (5):
- F8A2 (coagulation factor VIII associated 2)
- F8A3 (coagulation factor VIII associated 3)
- PPP1R14C (protein phosphatase 1 regulatory inhibitor subunit 14C)
- UBB (ubiquitin B)
- ZNF644 (zinc finger protein 644)

Weak evidence from PAR-CLIP, PMID 23592263 (2):
- DDX3X (DEAD-box helicase 3 X-linked)
- TSR1 (TSR1 ribosome maturation factor)

Weak evidence from PAR-CLIP, PMID 23708386 (1):
- SPPL3 (signal peptide peptidase like 3)

Weak evidence from PAR-CLIP, PMID 24398324 (3):
- CSNK1G1 (casein kinase 1 gamma 1)
- UBN2 (ubinuclein 2)
- ZNF606 (zinc finger protein 606)

Weak evidence from PAR-CLIP, PMID 26701625 (4):
- CCND1 (cyclin D1)
- FAM53C (family with sequence similarity 53 member C)
- KIAA0930 (KIAA0930)
- RBM20 (RNA binding motif protein 20)

Weak evidence from PAR-CLIP, PMID 27292025 (1):
- APOBEC4 (apolipoprotein B mRNA editing enzyme catalytic polypeptide like 4)

microRNA: hsa-miR-653-3p
